D-chiro-inositol 1-dehydrogenase
Rhea reaction RHEA:25832

Enzyme classification: EC 1.1.1.369, D-chiro-inositol 1-dehydrogenase
Equation: 1D-chiro-inositol + NAD(+) = scyllo-inosine + NADH + H(+)
Left side:
- 1D-chiro-inositol: CHEBI:27372; formula C6H12O6, charge 0; SMILES O[C@H]1[C@H](O)[C@H](O)[C@@H](O)[C@H](O)[C@H]1O
- NAD(+) [NAD(1−)]: CHEBI:57540; formula C21H26N7O14P2, charge -1; SMILES NC(=O)c1ccc[n+]([C@@H]2O[C@H](COP(=O)([O-])OP(=O)([O-])OC[C@H]3O[C@@H](n4cnc5c(N)ncnc54)[C@H](O)[C@@H]3O)[C@@H](O)[C@H]2O)c1
Right side:
- scyllo-inosine [2D-2,3,5/4,6-pentahydroxycyclohexanone]: CHEBI:50920; formula C6H10O6, charge 0; SMILES O=C1[C@H](O)[C@H](O)[C@@H](O)[C@H](O)[C@H]1O
- NADH [NADH(2−)]: CHEBI:57945; formula C21H27N7O14P2, charge -2; SMILES NC(=O)C1=CN([C@@H]2O[C@H](COP(=O)([O-])OP(=O)([O-])OC[C@H]3O[C@@H](n4cnc5c(N)ncnc54)[C@H](O)[C@@H]3O)[C@@H](O)[C@H]2O)C=CC1
- H(+) [hydron]: CHEBI:15378; formula H, charge 1; SMILES [H+]
Reaction SMILES (left to right): O[C@H]1[C@H](O)[C@H](O)[C@@H](O)[C@H](O)[C@H]1O.NC(=O)C1=CC=C[N+]([C@@H]2O[C@H](COP(=O)([O-])OP(=O)([O-])OC[C@H]3O[C@@H](N4C=NC5=C4N=CN=C5N)[C@H](O)[C@@H]3O)[C@@H](O)[C@H]2O)=C1>>O=C1[C@H](O)[C@H](O)[C@@H](O)[C@H](O)[C@H]1O.NC(=O)C1=CN([C@@H]2O[C@H](COP(=O)([O-])OP(=O)([O-])OC[C@H]3O[C@@H](N4C=NC5=C4N=CN=C5N)[C@H](O)[C@@H]3O)[C@@H](O)[C@H]2O)C=CC1.[H+]
Status: approved, chemically balanced.
Cross-references: KEGG R09951; MetaCyc RXN-14148

Enzymes curated in Swiss-Prot (7 proteins, 7 organisms):
- Bacillus subtilis (strain 168): iolG, Inositol 2-dehydrogenase/D-chiro-inositol 3-dehydrogenase (P26935; experimental; PMID:16461681)
- Bacillus licheniformis (strain ATCC 14580 / DSM 13 / JCM 2505 / CCUG 7422 / NBRC 12200 / NCIMB 9375 / NCTC 10341 / NRRL NRS-1264 / Gibson 46): iolG, Inositol 2-dehydrogenase/D-chiro-inositol 3-dehydrogenase (Q65D06; by sequence model)
- Bacillus velezensis (strain DSM 23117 / BGSC 10A6 / LMG 26770 / FZB42) (Bacillus amyloliquefaciens subsp. plantarum): iolG, Inositol 2-dehydrogenase/D-chiro-inositol 3-dehydrogenase (A7ZAH5; by sequence model)
- Halalkalibacterium halodurans (strain ATCC BAA-125 / DSM 18197 / FERM 7344 / JCM 9153 / C-125) (Bacillus halodurans): iolG, Inositol 2-dehydrogenase/D-chiro-inositol 3-dehydrogenase (Q9KAH1; by sequence model)
- Lacticaseibacillus casei (Lactobacillus casei): iolG, Inositol 2-dehydrogenase/D-chiro-inositol 3-dehydrogenase (A5YBJ7; by sequence model)
- Lactiplantibacillus plantarum (strain ATCC BAA-793 / NCIMB 8826 / WCFS1) (Lactobacillus plantarum): iolG, Inositol 2-dehydrogenase/D-chiro-inositol 3-dehydrogenase (Q88S38; by sequence model)
- Shouchella clausii (strain KSM-K16) (Alkalihalobacillus clausii): iolG, Inositol 2-dehydrogenase/D-chiro-inositol 3-dehydrogenase (Q5WKY6; by sequence model)

Literature: PMID:16461681, PMID:18310071, PMID:112095
